Pathway figure: LPL pathway and associated proteins
Paper: Serum Triglycerides and Atherosclerotic Cardiovascular Disease: Insights from Clinical and Genetic Studies. Hayato Tada, et al. Nutrients. 2018 Nov;10(11):1789. PMC6266080, F4
Candidate Homo sapiens genes, from OCR of the figure and alias matching: ANGPTL3, GPIHBP1, ANGPTL4, LMF1, SEL1L, LPL

Caption: LPL pathway and associated proteins. Major proteins associated with LPL pathway are illustrated in this scheme. LPL is transported to endothelial cells, and binds to GPIHBP1. LPL hydrolyzes triglycerides on lipoproteins. APOC3, angiopoietin-like protein 3 (ANGPTL3), and angiopoietin-like protein 4 (ANGPTL4) play as inhibitor of LPL. On the other hand, APOC2 and APOA5 activate LPL. The fact that those proteins are significantly associated with ASCVD strongly suggests that LPL pathway is associated with the development of ASCVD.
